Organism: Pseudomonas aeruginosa PAO1
General function: Involved in iron-sulfur cluster binding
Specific function: Specific function unknown

Pathways
Glyoxylate and dicarboxylate metabolism (pae00630)

Reactions
Glycolic acid + an oxidized electron-transfer flavoprotein? => Reduced acceptor + Glyoxylic acid
2 Glycolic acid + 2 an oxidized electron-transfer flavoprotein? => 2 Reduced acceptor + 2 Glyoxylic acid
an (S)-2-hydroxyacid + oxygen => hydrogen peroxide + a 2-oxo carboxylate
Acceptor + glycolate => Donor-H2 + glyoxylate

Metabolites
2-Demethylmenaquinol 8; 2-Demethylmenaquinone 8; Glycolate; Glycolic acid; Glyoxylic acid; Hydrogen peroxide; Menaquinol 8; Oxygen; Ubiquinol-8; Ubiquinone-8

Gene Ontology
Function: binding; catalytic activity; electron carrier activity; iron-sulfur cluster binding; metal cluster binding; oxidoreductase activity
Process: metabolic process; oxidation reduction

Protein: Glycolate oxidase iron-sulfur subunit (glcF, PA5353)